A compound

## Properties
Formula: C58H44Cl3N7O18
Exact mass: 1231.1808
Mol weight: 1233.36

## Reactions
3'-Phosphoadenylyl sulfate + this compound <=> Adenosine 3',5'-bisphosphate + A47934 (R10655, EC 2.8.2.36)

The compound described above: Desulfo-A47934
KEGG compound C20759

## Cross-references
PubChem: 254741227
